3-aminomethylindole N-methyltransferase
KEGG ortholog K21937
Symbol: NMT
EC: 2.1.1.340

Reactions catalysed:
2 S-Adenosyl-L-methionine + 3-(Aminomethyl)indole <=> 2 S-Adenosyl-L-homocysteine + Gramine (R11697)
S-Adenosyl-L-methionine + 3-(Aminomethyl)indole <=> S-Adenosyl-L-homocysteine + (1H-Indol-3-yl)-N-methylmethanamine (R11698)
S-Adenosyl-L-methionine + (1H-Indol-3-yl)-N-methylmethanamine <=> S-Adenosyl-L-homocysteine + Gramine (R11699)

Pathways:
Biosynthesis of various plant secondary metabolites (map00999)
Biosynthesis of secondary metabolites (map01110)

Functional classification:
Enzymes > 2. Transferases > 2.1  Transferring one-carbon groups > 2.1.1  Methyltransferases > 2.1.1.340  3-aminomethylindole N-methyltransferase

Cross-references:
GO: 0102913

References:
Larsson KA et al. N-Methyltransferase involved in gramine biosynthesis in barley: cloning and characterization. Phytochemistry 67:2002-8 (2006) doi:10.1016/j.phytochem.2006.06.036
